glucomannan degradation locus of Chitinophaga pinensis (PUL0436)
============================================================

Experimentally studied polysaccharide utilization locus (dbCAN-PUL).
Substrate: glucomannan
Direction: degradation
Organism: Chitinophaga pinensis
Genome: NC_013132.1 , 6332436-6356908
Loci: Cpin_5087-Cpin_5094
Evidence: mass spectrometry, high performance anion exchange chromatography
PMID: 28069559
CAZyme families: CBM32|CBM32,GH13_46,GH65
Paper: Proteomic insights into mannan degradation and protein secretion by the forest floor bacterium Chitinophaga pinensis. 28069559, J Proteomics. 2017 Mar 6;156:63-74. doi: 10.1016/j.jprot.2017.01.003. Epub 2017 Jan 6.

Together with fungi, saprophytic bacteria are central to the decomposition and recycling of biomass in forest environments. The Bacteroidetes phylum is abundant in diverse habitats, and several species have been shown to be able to deconstruct a wide variety of complex carbohydrates. The genus Chitinophaga is often enriched in hotspots of plant and microbial biomass degradation. We present a proteomic assessment of the ability of Chitinophaga pinensis to grow on and degrade mannan polysaccharides, using an agarose plate-based method of protein collection to minimise contamination with exopolysaccharides and proteins from lysed cells, and to reflect the realistic setting of growth on a solid surface. We show that select Polysaccharide Utilisation Loci (PULs) are expressed in different growth conditions, and identify enzymes that may be involved in mannan degradation. By comparing proteomic and enzymatic profiles, we show evidence for the induced expression of enzymes and PULs in cells grown on mannan polysaccharides compared with cells grown on glucose. In addition, we show that the secretion of putative biomass-degrading enzymes during growth on glucose comprises a system for nutrient scavenging, which employs constitutively produced enzymes. SIGNIFICANCE OF THIS STUDY: Chitinophaga pinensis belongs to a bacterial genus which is prominent in microbial communities in agricultural and forest environments, where plant and fungal biomass is intensively degraded. Such degradation is hugely significant in the recycling of carbon in the natural environment, and the enzymes responsible are of biotechnological relevance in emerging technologies involving the deconstruction of plant cell wall material. The bacterium has a comparatively large genome, which includes many uncharacterised carbohydrate-active enzymes. We present the first proteomic assessment of the biomass-degrading machinery of this species, focusing on mannan, an abundant plant cell wall hemicellulose. Our findings include the identification of several novel enzymes, which are promising targets for future biochemical characterisation. In addition, the data indicate the expression of specific Polysaccharide Utilisation Loci, induced in the presence of different growth substrates. We also highlight how a constitutive secretion of enzymes which deconstruct microbial biomass likely forms part of a nutrient scavenging process.

Genes in order:

CPIN_RS25225, 1-2325 (-): CAZyme, GH65
CPIN_RS25230 (pgmB), 2370-3029 (-): beta-phosphoglucomutase
CPIN_RS25235, 3059-4918 (-): CAZyme, GH13_46
CPIN_RS25240, 4987-6024 (-): hypothetical protein
CPIN_RS25245, 6067-7659 (-): transporter, TC 8.A.46.1.1
CPIN_RS25250, 7679-10645 (-): transporter, TC 1.B.14.6.1
CPIN_RS25255, 11070-12101 (-): transcription factor, LacI,DBD-SUPERFAMILY + 0036955
CPIN_RS38720, 12420-24473 (+): CAZyme, CBM32 + CBM32